Possible Homo sapiens genes, matched automatically to the figure's text: CD27, CD70, CD44, SOX2, VIM
Possible Mus musculus genes, matched automatically to the figure's text: Cd27, Cd70, Cd44, Sox2, Vim

Caption: Signaling pathways of the CD70-CD27 axis in hematologic and solid cancers. In hematological malignancies, CD70-CD27 signaling activates the canonical Wnt, JAK/STAT, Hedgehog and TGF-ß pathways which can induce stemness/immature state. In addition, crosslinking of CD27 in a protein kinase C or ß-catenin-dependent manner and reverse signaling of CD70 were shown to induce proliferation of the malignant cells. CD70-CD27 signaling can promote survival by regulating kinases of the MEK pathway and transcription factor AP-1 and by the Wnt pathway through activation of ß-catenin. In solid tumors, CD70 signaling is associated with cancer stem cells and EMT transition via the induction of EMT-related gene expression (SOX2, CD44, Vimentin, Snail, Slug and ß-catenin) and via MAPK activation and RhoE overexpression. Furthermore, hypoxia is identified as a regulator of CD70 expression and is an important factor to promote stemness, migration and invasion of the tumor. Figure created with BioRender.com. Abbreviations; AP-1, activator protein 1; ß-cat, ß-catenin; EMT, epithelial to mesenchymal transition; JAK/STAT, Janus kinase-signal transducer and activator of transcription; MAPK, mitogen-activated protein kinase; MEK, mitogen-activated protein kinase kinase; PKC, protein kinase C; RhoE, ras homologous E; sCD27, soluble CD27; SOX2, sex determining region Y-box2; TGF-ß, transforming growth factor beta; Vim, Vimentin
Paper: The CD70-CD27 axis in oncology: the new kids on the block. Tal Flieswasser, et al. J Exp Clin Cancer Res. 2022;41:12. PMC8734249, F2
Pathway figure: CD70-CD27 axis in oncology: the new kids on the block
